Text mining of the figure suggests these Homo sapiens genes: MSN, SMG1, WNT1, WNT2, WNT2B, WNT3, WNT3A, WNT4, WNT6, WNT7A, WNT7B, WNT8A, WNT8B, WNT9A, WNT9B, WNT10A, WNT10B, WNT11, WNT16, WNT5A, WNT5B, BRCA2, FANCD2, PSEN1, AXIN1, AXIN2, APC, PROC

Caption: Schematic illustration of synthetic bFGF@MSNs-mediated induction of bone defect repair and the mechanism of osteogenic induction.
Paper: bFGF-Loaded Mesoporous Silica Nanoparticles Promote Bone Regeneration Through the Wnt/β-Catenin Signalling Pathway. Mingkui Shen, et al. Int J Nanomedicine. 2022;17:2593-2608. PMC9188412, S1
Pathway figure: bFGF-Loaded Mesoporous Silica Nanoparticles Promote Bone Regeneration Through the Wnt/Beta-Catenin Signalling Pathway
